Acetylation, Phosphorylation, Ubiquitination (Oh My!): Following Post-Translational Modifications on the Ubiquitin Road
Acetylation, Phosphorylation, Ubiquitination (Oh My!): Following Post-Translational Modifications on the Ubiquitin Road. Rachel E. Lacoursiere, et al. Biomolecules. 2022 Mar;12(3):467. PMC8946176, F4

Implications of post-translational modification of ubiquitination proteins. The ubiquitination pathway for RING, HECT, and RBR E3 ligases is shown at the top. Post-translational modification of these proteins can occur at three points in the ubiquitination cycle: (1) before Ub engagement, (2) contained in a transient Ub complex, or (3) after substrate conjugation. Thioester intermediates are indicated by ‘C’ (cysteine), while stable isopeptide linkages are denoted by ‘K’ (lysine). Potential roles of PTMs at each point in the cascade are listed.
